superpathway of fatty acids biosynthesis (E. coli)

Organisms with evidence: Escherichia coli K-12 substr. MG1655
Source: MetaCyc
The source copy stores no step order; order and directions below are inferred from shared metabolites.

Reaction steps:
1. acetyl-CoA + a malonyl-[acp] + H+ => an acetoacetyl-[acp] + coenzyme A + CO2 (EC 2.3.1.180; 2.3.1.180-RXN)
   enzyme: acetoacyl-[acp] synthase [Mycobacterium tuberculosis], encoded by fas (P95029)
   enzyme: β-ketoacyl-ACP synthase [Escherichia coli], encoded by fabH (b1091); inhibited by thiolactomycin, an acyl-[acyl-carrier protein] (competitive), an acyl-[acyl-carrier protein]; located in cytosol
   enzyme: β-ketoacyl-[acyl-carrier-protein] synthase [Pseudomonas aeruginosa], encoded by fabY (PA5174)
   enzyme: beta-ketoacyl-ACP synthase [Pisum sativum], encoded by KAS III
   follows step 51
2. an acetoacetyl-[acp] + NADPH + H+ => a (3R)-3-hydroxybutanoyl-[acp] + NADP+ (EC 1.1.1.100; RXN-9514)
   enzyme: acetoacetyl-[acp] reductase [Escherichia coli], encoded by fabG (b1093); inhibited by trans-5-O-caffeoyl-D-quinate, Ca2+, Mg2+, (-)-epigallocatechin-3-O-gallate; located in cytosol
   enzyme: acetoacyl-[acp] reductase [Mycobacterium tuberculosis], encoded by fas (P95029)
   enzyme: acetoacetyl-[acyl-carrier-protein]:NADPH+ oxidoreductase [Arabidopsis thaliana], encoded by AT1G24360 (At1g24360); located in chloroplast stroma
   enzyme: acetoacetyl-[acyl-carrier protein] reductase [Homo sapiens], encoded by CBR4 (Q8N4T8) + HSD17B8 (Q92506); located in mitochondrial lumen, mitochondrion
3. a (3R)-3-hydroxybutanoyl-[acp] => H2O + a (2E)-but-2-enoyl-[acp] (EC 4.2.1.59; 4.2.1.58-RXN)
   enzyme: (3R)-3-hydroxybutanoyl-[acyl-carrier protein] dehydratase [Escherichia coli], encoded by fabZ (b0180); located in cytosol
   enzyme: (3R)-3-hydroxybutanoyl-[acp] dehydratase [Homo sapiens], encoded by HTD2 (P86397); located in mitochondrion, nucleolus
   enzyme: (R)-3-hydroxybutanoyl-[acyl-carrier protein] hydro-lyase [Mycobacterium tuberculosis], encoded by fas (P95029)
4. a (2E)-but-2-enoyl-[acp] + NADH + H+ => a butanoyl-[acp] + NAD+ (EC 1.3.1.9; RXN-9657)
   enzyme: crotonyl-[acyl-carrier-protein] reductase (NADH) [Streptococcus pneumoniae], encoded by fabK (Q9FBC5); cofactors: FMN; activated by ammonium
   enzyme: crotonyl-[acyl-carrier-protein] reductase [Escherichia coli], encoded by fabI (b1288); inhibited by palmitoyl-CoA; located in cytosol
   enzyme: crotonyl-[acp] reductase [Brassica napus], encoded by enrA1 (Q93X66)
   enzyme: crotonyl-[acyl-carrier-protein] reductase (NADH) [Vibrio cholerae], encoded by fabV (B1P0R8)
   enzyme: crotonyl-[acp] reductase [Mycobacterium tuberculosis], encoded by fas (P95029)
5. a butanoyl-[acp] + a malonyl-[acp] + H+ => a 3-oxohexanoyl-[acp] + CO2 + a soluble [acyl-carrier protein] (EC 2.3.1.179, 2.3.1.41; RXN-9516)
   enzyme: β-ketohexanoyl-[acp] synthase [Escherichia coli], encoded by fabB (b2323); located in cytosol
   enzyme: butyryl-[acp]:malonyl-[acyl-carrier protein] C-acyltransferase (decarboxylating) [Arabidopsis thaliana], encoded by KASI (At5g46290)
   enzyme: 3-oxo-hexanoyl-[acyl-carrier protein] synthase [Mycobacterium tuberculosis], encoded by fas (P95029)
   follows step 51
6. a 3-oxohexanoyl-[acp] + NADPH + H+ => a (3R)-3-hydroxyhexanoyl-[acp] + NADP+ (EC 1.1.1.100; RXN-9518)
   enzyme: 3-oxotehexanoyl-[acyl-carrier protein] reductase [Homo sapiens], encoded by CBR4 (Q8N4T8) + HSD17B8 (Q92506); located in mitochondrial lumen, mitochondrion
   enzyme: (R)-3-hydroxyhexanoyl-[acp] reductase [Mycobacterium tuberculosis], encoded by fas (P95029)
   enzyme: (R)-3-hydroxyhexanoyl-[acyl-carrier-protein]:NADP+ oxidoreductase [Arabidopsis thaliana], encoded by AT1G24360 (At1g24360); located in chloroplast stroma
7. a (3R)-3-hydroxyhexanoyl-[acp] => a (2E)-hex-2-enoyl-[acp] + H2O (EC 4.2.1.59; RXN-9520)
   enzyme: (3R)-3-hydroxyhexanoyl-[acp] dehydratase [Homo sapiens], encoded by HTD2 (P86397); located in mitochondrion, nucleolus
   enzyme: (R)3-hydroxyhexanoyl-[acp]-[acyl-carrier protein]hydro-lyase (trans-hex-2-enoyl-[acyl-carrier-protein]-forming), gene not recorded (protein 3-hydroxyacyl-ACP dehydrase monomer)
   enzyme: (3R)-3-hydroxyhexanoyl-[acyl-carrier protein] dehydratase [Escherichia coli], encoded by fabZ (b0180); located in cytosol
   enzyme: (R)-3-hydroxyhexanoyl-[acp] dehydratase [Mycobacterium tuberculosis], encoded by fas (P95029)
8. a (2E)-hex-2-enoyl-[acp] + NADH + H+ => a hexanoyl-[acp] + NAD+ (EC 1.3.1.9; RXN-9658)
   enzyme: hexanoyl-[acp] reductase [Mycobacterium tuberculosis], encoded by fas (P95029)
   enzyme: hexanoyl-[acp] reductase [Brassica napus], encoded by enrA1 (Q93X66)
   enzyme: hexanoyl-[acyl-carrier-protein] reductase [Escherichia coli], encoded by fabI (b1288); located in cytosol
9. a hexanoyl-[acp] + a malonyl-[acp] + H+ => a 3-oxooctanoyl-[acp] + CO2 + a soluble [acyl-carrier protein] (EC 2.3.1.179, 2.3.1.41; RXN-9523)
   enzyme: hexanoyl-[acp]:malonyl-[acyl-carrier protein] C-acyltransferase (decarboxylating) [Arabidopsis thaliana], encoded by KASI (At5g46290)
   enzyme: β-ketooctanoyl-[acp] synthase [Escherichia coli], encoded by fabB (b2323); located in cytosol
   enzyme: 3-oxo-octanoyl-[acyl-carrier protein] synthase [Mycobacterium tuberculosis], encoded by fas (P95029)
   follows step 51
10. a 3-oxooctanoyl-[acp] + NADPH + H+ => a (3R)-3-hydroxyoctanoyl-[acp] + NADP+ (EC 1.1.1.100; RXN-9524)
   enzyme: (R)-3-hydroxyoctanoyl-[acp] reductase [Mycobacterium tuberculosis], encoded by fas (P95029)
   enzyme: (R)-3-hydroxyoctanoyl-[acyl-carrier-protein]:NADP+ oxidoreductase [Arabidopsis thaliana], encoded by AT1G24360 (At1g24360); located in chloroplast stroma
   enzyme: 3-oxooctanoyl-[acyl-carrier protein] reductase [Homo sapiens], encoded by CBR4 (Q8N4T8) + HSD17B8 (Q92506); located in mitochondrial lumen, mitochondrion
11. a (3R)-3-hydroxyoctanoyl-[acp] => a (2E)-oct-2-enoyl-[acp] + H2O (EC 4.2.1.59; 4.2.1.59-RXN)
   enzyme: (3R)-3-hydroxyoctanoyl-[acyl-carrier protein] dehydratase [Escherichia coli], encoded by fabZ (b0180); located in cytosol
   enzyme: (3R)-3-hydroxyoctanoyl-[acp] dehydratase [Homo sapiens], encoded by HTD2 (P86397); located in mitochondrion, nucleolus
   enzyme: 3-hydroxyoctanoyl-[acp] dehydratase [Mycobacterium tuberculosis], encoded by fas (P95029)
   enzyme: (R)3-hydroxyoctanoyl-[acp]-[acyl-carrier protein]hydro-lyase (trans-oct-2-enoyl-[acyl-carrier-protein]-forming), gene not recorded (protein 3-hydroxyacyl-ACP dehydrase monomer)
12. a (2E)-oct-2-enoyl-[acp] + NADH + H+ => an octanoyl-[acp] + NAD+ (EC 1.3.1.9; RXN-9659)
   enzyme: octanoyl-[acp] reductase [Brassica napus], encoded by enrA1 (Q93X66)
   enzyme: octanoyl-[acp] reductase [Mycobacterium tuberculosis], encoded by fas (P95029)
   enzyme: octanoyl-[acyl-carrier-protein] reductase [Escherichia coli], encoded by fabI (b1288); inhibited by (-)-epigallocatechin-3-O-gallate (competitive); located in cytosol
13. an octanoyl-[acp] + a malonyl-[acp] + H+ => a 3-oxodecanoyl-[acp] + CO2 + a soluble [acyl-carrier protein] (EC 2.3.1.179, 2.3.1.41; RXN-9527)
   enzyme: β-ketodecanoyl-[acp] synthase [Escherichia coli], encoded by fabB (b2323); located in cytosol
   enzyme: octanoyl-[acp]:malonyl-[acyl-carrier protein] C-acyltransferase (decarboxylating) [Arabidopsis thaliana], encoded by KASI (At5g46290)
   enzyme: 3-oxo-decanoyl-[acyl-carrier protein] synthase [Mycobacterium tuberculosis], encoded by fas (P95029)
   follows step 51
14. a 3-oxodecanoyl-[acp] + NADPH + H+ => a (3R)-3-hydroxydecanoyl-[acp] + NADP+ (EC 1.1.1.100; RXN-9528)
   enzyme: 3-oxodecanoyl-[acyl-carrier protein] reductase [Homo sapiens], encoded by CBR4 (Q8N4T8) + HSD17B8 (Q92506); located in mitochondrial lumen, mitochondrion
   enzyme: (R)-3-hydroxydecanoyl-[acp] reductase [Mycobacterium tuberculosis], encoded by fas (P95029)
   enzyme: (R)-3-hydroxydecanoyl-[acyl-carrier-protein]:NADP+ oxidoreductase [Arabidopsis thaliana], encoded by AT1G24360 (At1g24360); located in chloroplast stroma
15. a (3R)-3-hydroxydecanoyl-[acp] => a (2E)-dec-2-enoyl-[acp] + H2O (EC 4.2.1.59; RXN-9655)
   enzyme: (R)-3-hydroxydecanoyl-[acp] dehydratase [Mycobacterium tuberculosis], encoded by fas (P95029)
   enzyme: (3R)-3-hydroxydecanoyl-[acyl-carrier protein] dehydratase [Escherichia coli], encoded by fabZ (b0180); located in cytosol
   enzyme: 3-hydroxydecanoyl-[acp] dehydrase [Escherichia coli], encoded by fabA (b0954); located in cytosol
   enzyme: (3R)-3-hydroxydecanoyl-[acp] dehydratase [Homo sapiens], encoded by HTD2 (P86397); located in mitochondrion, nucleolus
   enzyme: (3R)-3-hydroxydecanoyl-[acp] dehydratase [Enterococcus faecalis], encoded by fabN (EF_0284)
16. a (2E)-dec-2-enoyl-[acp] <=> a (3Z)-dec-3-enoyl-[acp] (EC 5.3.3.14; 5.3.3.14-RXN)
   enzyme: trans-2-decenoyl-[acyl-carrier protein] isomerase [Helicobacter pylori], encoded by fabX (O25465); cofactors: FMN
   enzyme: trans-2-decenoyl-ACP isomerase [Escherichia coli], encoded by fabA (b0954); located in cytosol
   enzyme: trans-2-decenoyl-[acyl-carrier-protein] isomerase [Streptococcus pneumoniae], encoded by fabM (spr0375)
   enzyme: (2E)-dec-2-enoyl-[acp] isomerase [Enterococcus faecalis], encoded by fabN (EF_0284)
17. a (3Z)-dec-3-enoyl-[acp] + a malonyl-[acp] + H+ => a (5Z)-3-oxododec-5-enoyl-[acp] + a soluble [acyl-carrier protein] + CO2 (EC 2.3.1.179, 2.3.1.41; RXN0-2141)
   enzyme: (5Z)-3-oxo-dodec-5-enoyl-[acp] synthase [Enterococcus faecalis], encoded by fabO (Q820V4)
   enzyme: (5Z)-3-oxo-dodec-5-enoyl-[acp] synthase [Helicobacter pylori], encoded by fabF (O25284)
   enzyme: β-keto-cis-Δ5-dodecenoyl-[acp] synthase [Escherichia coli], encoded by fabB (b2323); located in cytosol
   follows step 51
18. a (5Z)-3-oxododec-5-enoyl-[acp] + NADPH + H+ => a (3R,5Z)-3-hydroxydodec-5-enoyl-[acp] + NADP+ (EC 1.1.1.100; RXN0-2142)
   enzyme: 3-oxo-cis-Δ5-dodecenoyl-[acp] reductase [Escherichia coli], encoded by fabG (b1093); located in cytosol
19. a (3R,5Z)-3-hydroxydodec-5-enoyl-[acp] => H2O + a (2E,5Z)-dodeca-3,5-dienoyl-[acp] (EC 4.2.1.59; RXN0-2144)
   enzyme: 3-hydroxy cis Δ5-dodecenoyl-[acp] dehydratase [Escherichia coli], encoded by fabZ (b0180); located in cytosol
20. a (2E,5Z)-dodeca-3,5-dienoyl-[acp] + NADH + H+ => NAD+ + a (5Z)-dodec-5-enoyl-[acp] (EC 1.3.1.9; RXN0-2145)
   enzyme: cis-Δ5-dodecenoyl-[acp]:NAD+ oxidoreductase [Escherichia coli], encoded by fabI (b1288); located in cytosol
21. a (5Z)-dodec-5-enoyl-[acp] + a malonyl-[acp] + H+ => a (7Z)-3-oxotetradec-7-enoyl-[acp] + a soluble [acyl-carrier protein] + CO2 (EC 2.3.1.179, 2.3.1.41; RXN-10654)
   enzyme: 3-oxo-cis-Δ7-tetradecenoyl-[acp] synthase [Escherichia coli], encoded by fabB (b2323); located in cytosol
   follows step 51
22. a (7Z)-3-oxotetradec-7-enoyl-[acp] + NADPH + H+ => a (3R,7Z)-3-hydroxytetradec-7-enoyl-[acp] + NADP+ (EC 1.1.1.100; RXN-10655)
   enzyme: 3-oxo-cis-Δ7-tetradecenoyl-[acp] reductase [Escherichia coli], encoded by fabG (b1093); located in cytosol
23. a (3R,7Z)-3-hydroxytetradec-7-enoyl-[acp] => a (2E,7Z)-tetradeca-2,7-dienoyl-[acp] + H2O (EC 4.2.1.59; RXN-10656)
   enzyme: 3-hydroxy cis Δ7-tetradecenoyl-[acp] dehydratase [Escherichia coli], encoded by fabZ (b0180); located in cytosol
24. a (2E,7Z)-tetradeca-2,7-dienoyl-[acp] + NADH + H+ => a (7Z)-tetradec-7-enoyl-[acp] + NAD+ (EC 1.3.1.9; RXN-10657)
   enzyme: cis-Δ7-tetradecenoyl-[acp]:NAD+ oxidoreductase [Escherichia coli], encoded by fabI (b1288); located in cytosol
25. a (7Z)-tetradec-7-enoyl-[acp] + a malonyl-[acp] + H+ => a (9Z)-3-oxohexadec-9-enoyl-[acp] + a soluble [acyl-carrier protein] + CO2 (EC 2.3.1.179, 2.3.1.41; RXN-10658)
   enzyme: 3-oxo-cis-Δ9-hexadecenoyl-[acp] synthase [Escherichia coli], encoded by fabB (b2323); located in cytosol
   follows step 51
26. a (9Z)-3-oxohexadec-9-enoyl-[acp] + NADPH + H+ => a (3R,9Z)-3-hydroxyhexadec-9-enoyl-[acp] + NADP+ (EC 1.1.1.100; RXN-10659)
   enzyme: 3-oxo-cis-Δ9-hexadecenoyl-[acp] reductase [Escherichia coli], encoded by fabG (b1093); located in cytosol
27. a (3R,9Z)-3-hydroxyhexadec-9-enoyl-[acp] => a (2E,9Z)-hexadeca-2,9-dienoyl-[acp] + H2O (EC 4.2.1.59; RXN-10660)
   enzyme: 3-hydroxy cis Δ9-hexadecenoyl-[acp] dehydratase [Escherichia coli], encoded by fabZ (b0180); located in cytosol
28. a (2E,9Z)-hexadeca-2,9-dienoyl-[acp] + NADH + H+ => a palmitoleoyl-[acp] + NAD+ (EC 1.3.1.9; RXN-10661)
   enzyme: palmitoleoyl-[acp]:NAD+ oxidoreductase [Escherichia coli], encoded by fabI (b1288); located in cytosol
29. a palmitoleoyl-[acp] + a malonyl-[acp] + H+ => an (11Z)-3-oxooctadec-11-enoyl-[acp] + CO2 + a soluble [acyl-carrier protein] (EC 2.3.1.179; 2.3.1.179-RXN)
   enzyme: 3-oxo-cis-vaccenoyl-[acp] synthase [Escherichia coli], encoded by fabF (b1095); located in cytosol
   follows step 51
30. an (11Z)-3-oxooctadec-11-enoyl-[acp] + NADPH + H+ => a (3R,11Z)-3-hydroxyoctadec-11-enoyl-[acp] + NADP+ (EC 1.1.1.100; RXN-9556)
   enzyme: 3-oxo-cis-vaccenoyl-[acp] reductase [Escherichia coli], encoded by fabG (b1093); located in cytosol
31. a (3R,11Z)-3-hydroxyoctadec-11-enoyl-[acp] => a (2E,11Z)-octadeca-2,11-dienoyl-[acp] + H2O (EC 4.2.1.59; RXN-9557)
   enzyme: 3-hydroxy cis vaccenoyl-[acp] dehydratase [Escherichia coli], encoded by fabZ (b0180); located in cytosol
32. a (2E,11Z)-octadeca-2,11-dienoyl-[acp] + NADH + H+ => a cis-vaccenoyl-[acp] + NAD+ (EC 1.3.1.9; RXN-9558)
   enzyme: cis-vaccen-2-enoyl-[acp] reductase [Escherichia coli], encoded by fabI (b1288); located in cytosol
33. a cis-vaccenoyl-[acp] + H2O => cis-vaccenate + a soluble [acyl-carrier protein] + H+ (EC 3.1.2.14; RXN-9555)
   enzyme: cis-vaccenoyl-[acp] thioesterase [Escherichia coli], encoded by tesA (b0494); located in periplasm (sensu Gram-negative Bacteria)
34. a (2E)-dec-2-enoyl-[acp] + NADH + H+ => a decanoyl-[acp] + NAD+ (EC 1.3.1.9; RXN-9660)
   enzyme: decanoyl-[acyl-carrier-protein] reductase [Escherichia coli], encoded by fabI (b1288); located in cytosol
   enzyme: decanoyl-[acp] reductase [Mycobacterium tuberculosis], encoded by fas (P95029)
   enzyme: decanoyl-[acp] reductase [Brassica napus], encoded by enrA1 (Q93X66)
   follows step 15
35. a decanoyl-[acp] + a malonyl-[acp] + H+ => a 3-oxododecanoyl-[acp] + CO2 + a soluble [acyl-carrier protein] (EC 2.3.1.179, 2.3.1.41; RXN-9531)
   enzyme: β-ketododecanoyl-[acp] synthase [Escherichia coli], encoded by fabB (b2323); located in cytosol
   enzyme: decanoyl-[acp]:malonyl-[acyl-carrier protein] C-acyltransferase (decarboxylating) [Arabidopsis thaliana], encoded by KASI (At5g46290)
   enzyme: 3-oxo-dodecanoyl-[acyl-carrier protein] synthase [Mycobacterium tuberculosis], encoded by fas (P95029)
   follows step 51
36. a 3-oxododecanoyl-[acp] + NADPH + H+ => a (3R)-3-hydroxydodecanoyl-[acp] + NADP+ (EC 1.1.1.100; RXN-9532)
   enzyme: (R)-3-hydroxydodecanoyl-[acp] reductase [Mycobacterium tuberculosis], encoded by fas (P95029)
   enzyme: (R)-3-hydroxydodecanoyl-[acyl-carrier-protein]:NADP+ oxidoreductase [Arabidopsis thaliana], encoded by AT1G24360 (At1g24360); located in chloroplast stroma
   enzyme: 3-oxododecanoyl-[acyl-carrier protein] reductase [Homo sapiens], encoded by CBR4 (Q8N4T8) + HSD17B8 (Q92506); located in mitochondrial lumen, mitochondrion
37. a (3R)-3-hydroxydodecanoyl-[acp] => a (2E)-dodec-2-enoyl-[acp] + H2O (EC 4.2.1.59; RXN-9533)
   enzyme: (R)-3-hydroxydodecanoyl-[acp] dehydratase [Mycobacterium tuberculosis], encoded by fas (P95029)
   enzyme: (3R)-3-hydroxydodecanoyl-[acyl-carrier protein] dehydratase [Escherichia coli], encoded by fabZ (b0180); located in cytosol
   enzyme: (3R)-3-hydroxydodecanoyl dehydratase [Aerococcus viridans], encoded by fabQ (D4YGY2)
   enzyme: (3R)-3-hydroxydodecanoyl-[acp] dehydratase [Homo sapiens], encoded by HTD2 (P86397); located in mitochondrion, nucleolus
   enzyme: (R)3-hydroxydodecanoyl-[acp]-[acyl-carrier protein]hydro-lyase (trans-dodeca-2-enoyl-[acyl-carrier-protein]-forming), gene not recorded (protein 3-hydroxyacyl-ACP dehydrase monomer)
38. a (2E)-dodec-2-enoyl-[acp] + NADH + H+ => a dodecanoyl-[acp] + NAD+ (EC 1.3.1.9; RXN-9661)
   enzyme: dodecanoyl-[acp] reductase [Mycobacterium tuberculosis], encoded by fas (P95029)
   enzyme: dodeconyl-[acp] reductase [Brassica napus], encoded by enrA1 (Q93X66)
   enzyme: dodecanoyl-[acyl-carrier-protein] reductase [Escherichia coli], encoded by fabI (b1288); located in cytosol
39. a dodecanoyl-[acp] + a malonyl-[acp] + H+ => a 3-oxotetradecanoyl-[acp] + CO2 + a soluble [acyl-carrier protein] (EC 2.3.1.41, 2.3.1.179; RXN-9535)
   enzyme: a dodecanoyl-[acp]:malonyl-[acyl-carrier protein] C-acyltransferase (decarboxylating) [Arabidopsis thaliana], encoded by KASI (At5g46290)
   enzyme: β-ketomeristoyl-[acp] synthase [Escherichia coli], encoded by fabB (b2323); located in cytosol
   enzyme: a dodecanoyl-[acp]:malonyl-[acyl-carrier protein] C-acyltransferase (decarboxylating) [Mycobacterium tuberculosis], encoded by fas (P95029)
   follows step 51
40. a 3-oxotetradecanoyl-[acp] + NADPH + H+ => a (3R)-3-hydroxytetradecanoyl-[acp] + NADP+ (EC 1.1.1.100; RXN-9536)
   enzyme: (R)-3-hydroxymyristoyl-[acp] reductase [Mycobacterium tuberculosis], encoded by fas (P95029)
   enzyme: (R)-3-hydroxymyristoyl-[acyl-carrier-protein]:NADP+ oxidoreductase [Arabidopsis thaliana], encoded by AT1G24360 (At1g24360); located in chloroplast stroma
   enzyme: 3-oxotetradecanoyl-[acyl-carrier protein] reductase [Homo sapiens], encoded by CBR4 (Q8N4T8) + HSD17B8 (Q92506); located in mitochondrial lumen, mitochondrion
41. a (3R)-3-hydroxytetradecanoyl-[acp] => a (2E)-tetradec-2-enoyl-[acp] + H2O (EC 4.2.1.59; RXN-9537)
   enzyme: (R)3-hydroxymyristoyl-[acp]-[acyl-carrier protein]hydro-lyase (trans-tetradeca-2-enoyl-[acyl-carrier-protein]-forming), gene not recorded (protein 3-hydroxyacyl-ACP dehydrase monomer)
   enzyme: (3R)-3-hydroxytetradecanoyl-[acp] dehydratase [Homo sapiens], encoded by HTD2 (P86397); located in mitochondrion, nucleolus
   enzyme: (R)-3-hydroxymyristoyl-[acp] dehydratase [Mycobacterium tuberculosis], encoded by fas (P95029)
   enzyme: (3R)-3-hydroxymyristoyl-[acyl-carrier protein] dehydratase [Escherichia coli], encoded by fabZ (b0180); located in cytosol
42. a (2E)-tetradec-2-enoyl-[acp] + NADH + H+ => a myristoyl-[acp] + NAD+ (EC 1.3.1.9; RXN-9662)
   enzyme: myristoyl-[acp] reductase [Brassica napus], encoded by enrA1 (Q93X66)
   enzyme: myristoyl-[acyl-carrier-protein] reductase [Escherichia coli], encoded by fabI (b1288); located in cytosol
   enzyme: myristoyl-[acp] reductase [Mycobacterium tuberculosis], encoded by fas (P95029)
43. a myristoyl-[acp] + a malonyl-[acp] + H+ => a 3-oxohexadecanoyl-[acp] + CO2 + a soluble [acyl-carrier protein] (EC 2.3.1.179, 2.3.1.41; RXN-9539)
   enzyme: β-ketopalmityl-[acp] synthase [Escherichia coli], encoded by fabB (b2323); located in cytosol
   enzyme: myristoyl-[acyl-carrier protein]:malonyl-[acyl-carrier protein] C-acyltransferase (decarboxylating) [Arabidopsis thaliana], encoded by KASI (At5g46290)
   enzyme: 3-oxo-palmitoyl-[acyl-carrier protein] synthase [Mycobacterium tuberculosis], encoded by fas (P95029)
   follows step 51
44. a 3-oxohexadecanoyl-[acp] + NADPH + H+ => a (3R)-3-hydroxyhexadecanoyl-[acp] + NADP+ (EC 1.1.1.100; RXN-9540)
   enzyme: (R)-3-hydroxypalmitoyl-[acyl-carrier-protein]:NADP+ oxidoreductase [Arabidopsis thaliana], encoded by AT1G24360 (At1g24360); located in chloroplast stroma
   enzyme: (R)-3-hydroxypalmitoyl-[acp] reductase [Mycobacterium tuberculosis], encoded by fas (P95029)
45. a (3R)-3-hydroxyhexadecanoyl-[acp] => H2O + a (2E)-hexadec-2-enoyl-[acp] (EC 4.2.1.59; 4.2.1.61-RXN)
   enzyme: 3-hydroxypalmitoyl-[acp] dehydratase [Mycobacterium tuberculosis], encoded by fas (P95029)
   enzyme: (3R)-3-hydroxypalmitoyl-[acyl-carrier protein] dehydratase [Escherichia coli], encoded by fabZ (b0180); located in cytosol
46. a (2E)-hexadec-2-enoyl-[acp] + NADH + H+ => a palmitoyl-[acp] + NAD+ (EC 1.3.1.9; RXN-9663)
   enzyme: palmitoyl-[acp] reductase [Brassica napus], encoded by enrA1 (Q93X66)
   enzyme: palmitoyl-[acp] reductase [Mycobacterium tuberculosis], encoded by fas (P95029)
   enzyme: palmitoyl-[acyl-carrier-protein] reductase [Escherichia coli], encoded by fabI (b1288); located in cytosol
47. a palmitoyl-[acp] + H2O => palmitate + a soluble [acyl-carrier protein] + H+ (EC 3.1.2.14; RXN-9549)
   enzyme: acyl-[acp] thioesterase (fatty acyl-[acyl-carrier-protein] hydrolase FatB), gene not recorded
48. a palmitoleoyl-[acp] + H2O => palmitoleate + a soluble [acyl-carrier protein] + H+ (EC 3.1.2.14; RXN-9550)
   enzyme: palmitoleoyl-[acp] thioesterase [Escherichia coli], encoded by tesA (b0494); located in periplasm (sensu Gram-negative Bacteria)
   enzyme: palmitoleoyl-[acp] thioesterase [Arabidopsis thaliana], encoded by FatB (At1g08510); located in plastid
   follows step 28
49. a dodecanoyl-[acp] + H2O => a soluble [acyl-carrier protein] + laurate + H+ (EC 3.1.2.21; 3.1.2.21-RXN)
   enzyme: acyl-[acp] thioesterase (fatty acyl-[acyl-carrier-protein] hydrolase FatB), gene not recorded
   follows step 38
50. acetyl-CoA + a [carboxyl-carrier protein dimer]-N6-carboxybiotinyl-L-lysine => malonyl-CoA + a [biotin carboxyl-carrier-protein dimer]-N6-biotinyl-L-lysine (EC 2.1.3.15; RXN0-5055)
   enzyme: acetyl-CoA carboxylase [Arabidopsis thaliana], encoded by ACCD (AtCg00500) + CAC3 (At2g38040); located in chloroplast
   enzyme: biotin carboxylase [Homo sapiens], encoded by ACC2 (O00763); located in membrane, mitochondrion, nucleus, cytoplasm
   enzyme: acetyl/propionyl-coa carboxylase alpha chain [Mycobacterium tuberculosis], encoded by accD6 (Rv2247) + accA3 (Rv3285)
   enzyme: acetyl-CoA carboxyltransferase [Chloroflexus aurantiacus], encoded by accD (Caur_1648) + accA (A9WBQ8)
   enzyme: acetyl-CoA carboxylase [Homo sapiens], encoded by ACC1 (Q13085); located in cytoskeleton, cytosol, mitochondrion, cytoplasm, nucleolus
   enzyme: acetyl CoA carboxytransferase [Acidianus brierleyi], encoded by accB (Q877I4) + accC (Q877I5) + pccB (Q877I3); activated by Mg2+ (allosteric); inhibited by (R)-methylmalonyl-CoA, succinyl-CoA, coenzyme A, malonyl-CoA
   enzyme: acetyl-CoA carboxyltransferase [Escherichia coli], encoded by accA (b0185) + accD (b2316); inhibited by dethiobiotin (noncompetitive), an acyl-[acyl-carrier protein], moiramide B (competitive), a pyrrolidine dione; located in cytosol
   enzyme: acetyl-CoA carboxytransferase [Metallosphaera sedula], encoded by Msed_1375 (A4YGI1) + Msed_0148 (A4YD23) + Msed_0147 (A4YD22)
51. malonyl-CoA + a soluble [acyl-carrier protein] => coenzyme A + a malonyl-[acp] (EC 2.3.1.39; MALONYL-COA-ACP-TRANSACYL-RXN)
   enzyme: malonyl CoA-acyl carrier protein transacylase [Homo sapiens], encoded by MCAT (Q8IVS2); located in mitochondrion, membrane
   enzyme: malonyl CoA-acyl carrier protein transacylase, mitochondrial [Saccharomyces cerevisiae], encoded by MCT1 (YOR221C)
   enzyme: [acyl-carrier protein] S-malonyltransferase, gene not recorded
   enzyme: malonyl-CoA:ACP transacylase, gene not recorded
   enzyme: [acyl-carrier-protein] S-malonyltransferase [Escherichia coli], encoded by fabD (b1092); inhibited by coenzyme A (competitive), p-chloromercuribenzoate, a malonyl-[acp] (competitive), iodoacetamide, acetyl-CoA (competitive), N-ethylmaleimide; located in cytosol
   enzyme: [acyl-carrier-protein] S-malonyltransferase, encoded by mmpC (Q8RL73)
   enzyme: [acyl-carrier-protein] S-malonyltransferase [Brassica napus], encoded by Fab D
   enzyme: [acyl-carrier-protein] S-malonyltransferase [Mycobacterium tuberculosis], encoded by fabD
   follows step 5, 9, 13, 35, 39, 43, 47, 49, 17, 25, 21, 48, 33, 29
52. palmitate + coenzyme A + ATP => palmitoyl-CoA + diphosphate + AMP (EC 6.2.1.3; RXN-9623)
   enzyme: palmitate:CoA ligase (AMP-forming) [Homo sapiens], encoded by ACSL1 (P33121)
   enzyme: palmitate-CoA ligase [Homo sapiens], encoded by SLC27A2 (O14975); located in peroxisomal membrane, endoplasmic reticulum, peroxisomal lumen
   follows step 47
53. laurate + coenzyme A + ATP => lauroyl-CoA + diphosphate + AMP (EC 6.2.1.2, 6.2.1.3; RXN-16393)
   enzyme: fatty acyl-CoA synthetase (long-chain-fatty-acid-CoA ligase), gene not recorded
   follows step 49

Genes (46): fas, fabH, fabY, KAS III, fabG, AT1G24360, CBR4, HSD17B8, fabZ, HTD2, fabK, fabI, enrA1, fabV, fabB, KASI, fabA, fabN, fabX, fabM, fabO, fabF, tesA, fabQ, FatB, ACCD, CAC3, ACC2, accD6, accA3, accD, accA, ACC1, accB, accC, pccB, Msed_1375, Msed_0148, Msed_0147, MCAT, MCT1, fabD, mmpC, Fab D, ACSL1, SLC27A2

Identifier: PWY-6285
Pathway class: Fatty Acid Biosynthesis
Sub-pathways: cis-vaccenate biosynthesis; palmitoleate biosynthesis I (from (5Z)-dodec-5-enoate); (5Z)-dodecenoate biosynthesis I; palmitate biosynthesis II (type II fatty acid synthase); fatty acid biosynthesis initiation (type II)
Linked pathways: a palmitoleoyl-[acp] -> CDP-diacylglycerol biosynthesis II; a cis-vaccenoyl-[acp] -> CDP-diacylglycerol biosynthesis II; palmitate -> CDP-diacylglycerol biosynthesis II
Expected taxonomic range: Bacteria
Key reactions: beta-ketoacyl-ACP synthase; crotonyl-[acp] reductase; (2E)-dec-2-enoyl-[acp] isomerase; (3R)-3-hydroxydecanoyl-[acyl-carrier protein] dehydratase; 3-oxo-cis-delta7-tetradecenoyl-[acp] synthase; 3-oxo-cis-delta9-hexadecenoyl-[acp] synthase; (2E)-dec-2-enoyl-[acp] isomerase; palmitoyl-[acyl-carrier-protein] 9-desaturase
References: PMID 11566998, 14527277, 8910376, 14523010, 8246839, 16561982

Summary:
This superpathway starts with the initiation of fatty acids biosynthesis by generating an acetoacetyl-[acp] from acetyl-CoA, hydrogen carbonate and a holo-[acyl-carrier protein] protein. The product, acetoacetyl-[acp], feeds into the pathway of fatty acids elongation, which involves repetition of the same four enzymatic reactions. Each repetition constitutes one turn of a cycle that lengthens the chain of an acyl-[acp] molecule by two carbons. The products of multiple turns of this cycle are drawn off to become components of fatty acid-containing compounds such as phospholipids, lipid A, and lipoproteins. Such products include the saturated fatty acids laurate, myristate, and palmitate [PMID 16561982].

E. coli also contains unsaturated fatty acids, namely palmitoleate and cis-vaccenate. These are formed by a pathway that branches off at the level of the 10-carbon intermediate [PMID 14527277, 8246839]. Once the 10-carbon unsaturated acyl-[acp] is formed, it is elongated by the same cycle.

Of the four reactions involved in the cycle of fatty-acid elongation, two are catalyzed by more that one enzyme. These function preferentially on substrates of different chain length. They also act differentially on saturated and unsaturated substrates [PMID 8910376]. The first reaction in the sequence, the condensation reaction, is catalyzed by three enzymes, FabB, FabF, and FabH. FabH initiates fatty-acid synthesis: it uses only acetyl-ACP as a substrate (see Pathway: fatty acid biosynthesis initiation I) [PMID 14523010]. Only FabB catalyzes the extension of a cis3-decenoyl-[acp] to a palmitoleoyl-[acp], and only FabF can catalyze the elongation of the later to cis-vaccenate [PMID 11566998]. The activity of FabF and hence the fraction of fatty acids that are unsaturated is modultated by temperature [PMID 16561982]. Thus the distribution of the flow of synthesis that proceeds to saturated vs. unsaturated fatty acids is determined by the activities of FabA, FabB and growth temperature [PMID 8910376].
